Caption: Exosome biogenesis and release via the endosomal pathway. a Endocytosis generates early endosomes that mature into late endosomes; they receive biosynthetic cargo from the trans-Golgi network and are regulated at endoplasmic reticulum–endosome contact sites. b ILVs form within MVBs through ESCRT-dependent and ESCRT-independent pathways. c MVBs either fuse with lysosomes for cargo degradation or dock and fuse with the plasma membrane to release Exosomes. (Created by Figdraw)
Paper: Roles of exosomes in microenvironment-related premature ovarian insufficiency: mechanisms and therapeutic intervention. YanFeng Yang, et al. Reprod Biol Endocrinol. 2026;24(NA). PMC12849468, F3
Pathway figure: Exosome biogenesis and release via the endosomal pathway
